RNF168
Organism: Homo sapiens
Modification: ubiquitination
Protein name: E3 ubiquitin-protein ligase RNF168

Substrates and sites (the sources may list a subunit or partner of the modifying enzyme):
1. H2AX: Lys14 [SIGNOR; PMID 22980979]